S-ubi-N-term-specific-UCP-E2-L-cysteine (cpd36549) in ModelSEED biochemistry

formula C5H9N2O2R3S, charge 2; SMILES *[NH2+]CC(=O)SC[C@H]([NH2+]*)C(*)=O

Synonyms: an [N-terminal E2 ubiquitin-conjugating enzyme]-S-ubiquitinyl-L-cysteine; an [N-terminal ubiquitin-conjugating enzyme E2]-S-ubiquitinyl-L-cysteine

MetaCyc S-ubi-N-term-specific-UCP-E2-L-cysteine

Formed in:
- S-ubiquitinyl-UAP-E1-L-cysteine <=> S-ubi-N-term-specific-UCP-E2-L-cysteine (rxn47498)
Consumed in:
- N-Terminal amino acid + S-ubi-N-term-specific-UCP-E2-L-cysteine <=> H+ + L-Cysteine-Desulfurases + N-terminal-ubiquitinyl-proteins (rxn44820)